p-tert-butyl catechol
Homo sapiens, Comparative Toxicogenomics Database, MeSH C015047

P-tert-butyl catechol results in increased activity of protein:
- CASP3, CASP9 (PMID 30461186)

Effects on cell and tissue processes:
- [p-tert-butyl catechol affects cardiolipin metabolic process] which results in increased oxidation of Cardiolipins, in Blood Platelets (PMID 30461186)
- p-tert-butyl catechol results in increased cell death, in Blood Platelets (PMID 30461186)
- p-tert-butyl catechol affects cellular calcium ion homeostasis, in Blood Platelets (PMID 30461186)
- p-tert-butyl catechol results in increased D-glutamyltransferase activity, in Blood Platelets (PMID 30461186)
- p-tert-butyl catechol results in decreased glutathione biosynthetic process, in Blood Platelets (PMID 30461186)
- p-tert-butyl catechol results in increased phosphatidylserine exposure on blood platelet, in Blood Platelets (PMID 30461186)
- Acetylcysteine inhibits the reaction [p-tert-butyl catechol results in increased reactive oxygen species biosynthetic process], in Blood Platelets (PMID 30461186)
- diphenyleneiodonium inhibits the reaction [p-tert-butyl catechol results in increased reactive oxygen species biosynthetic process], in Blood Platelets (PMID 30461186)
- diphenyleneiodonium promotes the reaction [MitoTEMPO inhibits the reaction [p-tert-butyl catechol results in increased reactive oxygen species biosynthetic process]], in Blood Platelets (PMID 30461186)
- MitoTEMPO inhibits the reaction [p-tert-butyl catechol results in increased reactive oxygen species biosynthetic process], in Blood Platelets (PMID 30461186)
- MitoTEMPO promotes the reaction [diphenyleneiodonium inhibits the reaction [p-tert-butyl catechol results in increased reactive oxygen species biosynthetic process]], in Blood Platelets (PMID 30461186)
- p-tert-butyl catechol results in increased reactive oxygen species biosynthetic process, in Blood Platelets (PMID 30461186)
- p-tert-butyl catechol affects regulation of mitochondrial membrane potential, in Blood Platelets, Mitochondrial Membranes (PMID 30461186)
- p-tert-butyl catechol results in increased release of cytochrome c from mitochondria, in Blood Platelets, Cytosol (PMID 30461186)
